A mathematical model (Mus musculus)

Compartments: compartment (size 1) NCIT:C13041

Species
- U_IL-21: symbol U; initial 0; UniProt Q9ES17 Il21. IL-21 concentration in the organism at any moment.
- X_NK_T_Cells: symbol X; initial 1.95185; BTO:0000914; BTO:0001281. Population dynamics of NK cells in the spleen.
- Y_CD8_T_Cells: symbol Y; initial 0.066; NCIT:C12542; CL:0000811; BTO:0000784. antitumor CD8+ T cells in the lymph nodes.
- M_CD8_Memory_Factor: symbol M; initial 0; NCIT:C48806. CD8+ T Cell Memory Factor.
- P_Cytotoxic_Protein: symbol P; initial 0; UniProt A2RSY7; UniProt C4NUM1. Cytotoxic protein affecting tumor lysis.
- Z_Tumor_SA: symbol Z; initial 2; NCIT:C25245; NCIT:C98275. Tumor surface area at any moment.

Reactions
1. IL-21_Clearance: U_IL-21 => (nothing)
   rate = compartment * mu1 * U
2. IL-21_Production_by_Tumor: (nothing) => U_IL-21
   modifier: Z_Tumor_SA (raises the rate)
   rate = compartment * Function_for_IL_21_Production_by_Tumor_1(Z, h)
   NCIT:C18971
3. NK_Cell_Population_Growth: (nothing) => X_NK_T_Cells
   rate = compartment * Function_for_NK_Cell_Population_Growth_1(X, r1)
4. NK_Cell_Population_Growth_IL-21_Inhibition: X_NK_T_Cells => (nothing)
   modifiers: X_NK_T_Cells, U_IL-21 (raises the rate)
   rate = compartment * Function_for_NK_Cell_Population_Growth_IL_21_Inhibition_1(U, X, p1, p2, q1, r1)
   NCIT:C20751
5. CD8_Population_Growth: (nothing) => Y_CD8_T_Cells
   rate = compartment * Function_for_NK_Cell_Population_Growth_2(Y, r2)
6. CD8_Population_Growth_Inhibition: Y_CD8_T_Cells => (nothing)
   modifier: M_CD8_Memory_Factor (lowers the rate)
   rate = compartment * Function_for_CD8_Population_Growth_Inhibition_1(M, Y, h2zero, r2, sigma, D)
   NCIT:C20751
7. CD8_Memory_Formation: (nothing) => M_CD8_Memory_Factor
   modifier: U_IL-21 (raises the rate)
   rate = compartment * Function_for_NK_Cell_Population_Growth_3(U, a)
8. CD8_Memory_Loss: M_CD8_Memory_Factor => (nothing)
   rate = compartment * mu2 * M
   GO:0008219
9. Cytotoxic_Protein_Secretion: (nothing) => P_Cytotoxic_Protein
   modifier: U_IL-21 (raises the rate)
   rate = compartment * Function_for_Cytotoxic_Protein_Secretion(b1, U, b2)
10. Cytotoxic_Protein_Degradation: P_Cytotoxic_Protein => (nothing)
   rate = compartment * mu3 * P
   NCIT:C18104
11. Tumor_Killing_By_NK_Cells: Z_Tumor_SA => (nothing)
   modifiers: P_Cytotoxic_Protein (raises the rate), X_NK_T_Cells (raises the rate)
   rate = compartment * Function_for_Cytotoxic_Tumor_Killing(k1, P, X, Z)
12. Tumor_Killing_By_CD8_TCells: Z_Tumor_SA => (nothing)
   modifiers: P_Cytotoxic_Protein (raises the rate), Y_CD8_T_Cells (raises the rate)
   rate = compartment * Function_for_Cytotoxic_Tumor_Killing(k2, P, Y, Z)
13. Tumor_Growth: (nothing) => Z_Tumor_SA
   rate = compartment * Constant_flux__irreversible(c)
14. Tumor_Growth_Exponential: (nothing) => Z_Tumor_SA
   modifier: Z_Tumor_SA
   rate = compartment * Function_for_Tumor_Growth_Exponential(Z)

Functions
- Constant_flux__irreversible(v) = v
- Function_for_IL_21_Production_by_Tumor_1(Z, h) = h * Z^(3 / 2)
- Function_for_NK_Cell_Population_Growth_1(X, r1) = r1 * X
- Function_for_NK_Cell_Population_Growth_3(U, a) = a * U
- Function_for_CD8_Population_Growth_Inhibition_1(M, Y, h2zero, r2, sigma, nD) = r2 * Y^2 / (h2zero + sigma * M / (1 + M / nD))
- Function_for_Cytotoxic_Protein_Secretion(b1, varU, b2) = b1 * varU / (b2 + varU)
- Function_for_NK_Cell_Population_Growth_IL_21_Inhibition_1(U, X, p1, p2, q1, r1) = r1 * X^2 / ((p1 * U + p2) / (U + q1))
- Function_for_Cytotoxic_Tumor_Killing(param1, mod1, mod2, sub1) = param1 * mod1 * mod2 * sub1
- Function_for_NK_Cell_Population_Growth_2(Y, r2) = r2 * Y
- Function_for_Tumor_Growth_Exponential(varZ) = varZ^((-1) / 2) * varZ^(3 / 2) * 10^(-6)

Parameters
mu1 = 10 1/d; h = 634 nmol/(mm*ml*d); r1 = 0.095 1/d; p1 = 0.01; p2 = 1.054; q1 = 0.54; a = 0.58 ml/(nmol*d); mu2 = 0.014 1/d; r2 = 0.26 1/d; sigma = 0.003; h2zero = 0.066; D (nD) = 1418.4
b1 = 1 nmol/(d*ml); b2 = 0.1 nmol/ml; mu3 = 0.08 1/d; r3 = 0.48 1/d; K = 400 mm^3/2; c = 5.1 (mm^2)/d; d = 0.145; k1 = 0.05 ml/(d*nmol); k2 = 0.0485 ml/(d*nmol); z0 = 2

This is Cappuccio2006 - Cancer immunotherapy by interleukin-21 (BioModels BIOMD0000000761).

Organism: Mus musculus
Publication: PMID 16849579
Annotated as: GO:0002420, GO:0002419, NCIT:C15438, NCIT:C15543

This model describes the effects of Il-21 on tumor eradication via natural killer cell-mediated and CD8+ T-cell-mediated lysis of tumor cells. The model demonstrates changes in growth dynamics in nonimmunogenic B16 melanoma and the immunogenic MethA and MCA205 fibrosarcomas, showing a strong dependence of the NK-cell/CD8+ T-cell balance on tumor immunogenicity.